Glycerophospholipid Metabolism in an unnamed organism
Subsystem of Jerby2010_Liver_Metabolism (BioModels MODEL1009150002), a genome-scale metabolic model of an unnamed organism. It holds 35 reactions and 80 genes.

1. Phosphatidylserine decarboxylase (PSDm_hs)
   H+ + phosphatidylserine (homo sapiens) → CO2 + phosphatidylethanolamine (homo sapiens)  (mitochondrion)
   Genes: 23761.1

2. phosphatidylethanolamine N-methyltransferase (PETOHMm_hs)
   3 S-Adenosyl-L-methionine + phosphatidylethanolamine (homo sapiens) → 3 S-Adenosyl-L-homocysteine + 3 H+ + Phosphatidylcholine (homo sapiens)  (mitochondrion)
   Genes: (10400.2) or (10400.1) or (10400.3)

3. choline phosphatase (PCHOLPm_hs)
   H2O + Phosphatidylcholine (homo sapiens) → Choline + H+ + phosphatidic acid (homo sapiens)  (mitochondrion)
   Genes: 5337.1

4. phosphatidate cytidylyltransferase (CDSm)
   CTP + H+ + phosphatidic acid (homo sapiens) → CDP diacylglycerol (homo sapiens) + Diphosphate  (mitochondrion)
   Genes: 8760.1

5. Diacylglycerol phosphate kinase (homo sapiens) (DAGKn_hs)
   ATP + diacylglycerol (homo sapiens) ⇌ ADP + H+ + phosphatidic acid (homo sapiens)  (nucleus)
   Genes: (8525.1) or (9162.1)

6. Platelet-activating factor acetylhydrolase (PAFHe)
   H2O + 1-alkyl 2-acteylglycerol 3-phosphocholine (homo sapiens) → Acetate + 1-alkyl 2-lysoglycerol 3-phosphocholine + H+  (extracellular)
   Genes: 7941.1

7. phospholipase A2 (PLA2_2e)
   H2O + Phosphatidylcholine (homo sapiens) → R total 2 position + H+ + lysophosphatidylcholine (homo sapiens)  (extracellular)
   Genes: (5322.1) or (30814.1) or (5319.1) or (64600.1) or (26279.1) or (5320.1) or (8399.1) or (81579.1)

8. Acetylcholinesterase (ACHEe), EC 3.1.1.7, 3.1.1.8
   Acetylcholine + H2O → Acetate + Choline + H+  (extracellular)
   Genes: (43.1) or (43.2)

9. glycerol kinase (GLYK), EC 2.7.1.30
   ATP + Glycerol → ADP + Glycerol 3-phosphate + H+  (cytoplasm)
   Genes: (2710.2) or (2712.1) or (2710.1) or (2713.1)

10. glycerol-3-phosphate dehydrogenase (NAD) (G3PD1), EC 1.1.1.8, 1.1.1.94
   Glycerol 3-phosphate + Nicotinamide adenine dinucleotide ⇌ Dihydroxyacetone phosphate + H+ + Nicotinamide adenine dinucleotide - reduced  (cytoplasm)
   Genes: 2819.1

11. phosphatidylethanolamine N-methyltransferase (PETOHMr_hs)
   3 S-Adenosyl-L-methionine + phosphatidylethanolamine (homo sapiens) → 3 S-Adenosyl-L-homocysteine + 3 H+ + Phosphatidylcholine (homo sapiens)  (endoplasmic_reticulum)
   Genes: (10400.2) or (10400.1) or (10400.3)

12. choline phosphatase (PCHOLPr_hs)
   H2O + Phosphatidylcholine (homo sapiens) → Choline + H+ + phosphatidic acid (homo sapiens)  (endoplasmic_reticulum)
   Genes: 5337.1

13. Diacylglycerol phosphate kinase (homo sapiens) (DAGK_hs)
   ATP + diacylglycerol (homo sapiens) ⇌ ADP + H+ + phosphatidic acid (homo sapiens)  (cytoplasm)
   Genes: (9162.1) or (1607.1) or (8525.2) or (160851.1) or (1608.1) or (1607.2) or (8525.1) or (8527.1) or (1606.1) or (160851.2) or (8526.1) or (8525.3) or (1607.1) or (8527.2) or (1609.1)

14. phosphatidate cytidylyltransferase (CDS)
   CTP + H+ + phosphatidic acid (homo sapiens) → CDP diacylglycerol (homo sapiens) + Diphosphate  (cytoplasm)
   Genes: 1040.1

15. phosphatidylinositol synthase (Homo sapiens) (CDIPTr)
   CDP diacylglycerol (homo sapiens) + myo-Inositol ⇌ CMP + H+ + phosphatidylinositol (homo sapiens)  (cytoplasm)
   Genes: (10423.2) or (10423.1)

16. phosphatidylinositol 4-kinase (PIK4)
   ATP + phosphatidylinositol (homo sapiens) → ADP + H+ + 1-Phosphatidyl-1D-myo-inositol 4-phosphate (Homo sapiens)  (cytoplasm)
   Genes: (5298.1) or (55361.1) or (5297.1)

17. phosphatidylinositol 4-phosphate 5-kinase (PI4P5K)
   ATP + 1-Phosphatidyl-1D-myo-inositol 4-phosphate (Homo sapiens) → ADP + H+ + phosphatidylinositol 4,5-bisphosphate (Homo sapiens)  (cytoplasm)
   Genes: (5305.1) or (200576.3) or (8395.1) or (8396.1) or (200576.2) or (8394.1) or (200576.1) or (23396.1) or (8396.2) or (79837.1)

18. Choline O-acetyltransferase (CHATn), EC 2.3.1.6
   Acetyl-CoA + Choline ⇌ Acetylcholine + Coenzyme A  (nucleus)
   Genes: (1103.4) or (1103.1) or (1103.3) or (1103.2)

19. Choline O-acetyltransferase (CHAT), EC 2.3.1.6
   Acetyl-CoA + Choline ⇌ Acetylcholine + Coenzyme A  (cytoplasm)
   Genes: (1103.4) or (1103.2) or (1103.3) or (1103.1)

20. choline phosphotransferase (CEPTC)
   CDPcholine + diacylglycerol (homo sapiens) → CMP + H+ + Phosphatidylcholine (homo sapiens)  (cytoplasm)
   Genes: (10390.1) or (56994.1)

21. Phosphatidylserine synthase homo sapiens (PSSA1_hs)
   Phosphatidylcholine (homo sapiens) + L-Serine ⇌ Choline + phosphatidylserine (homo sapiens)  (cytoplasm)
   Genes: 9791.1

22. Choline kinase (CHOLK), EC 2.7.1.32
   ATP + Choline → ADP + Choline phosphate + H+  (cytoplasm)
   Genes: (1120.2) or (1119.1) or (1120.1) or (1119.2)

23. choline phosphate phosphatase (CHLP), EC 3.1.3.75
   Choline phosphate + H2O → Choline + Phosphate  (cytoplasm)
   Genes: 162466.1

24. choline phosphate cytididyltransferase (CHLPCTD), EC 2.7.7.15
   Choline phosphate + CTP + H+ → CDPcholine + Diphosphate  (cytoplasm)
   Genes: (5130.1) or (9468.1)

25. Phosphatidylserine synthase homo sapiens (PSSA2_hs)
   phosphatidylethanolamine (homo sapiens) + L-Serine ⇌ Ethanolamine + phosphatidylserine (homo sapiens)  (cytoplasm)
   Genes: 81490.1

26. Ethanolamine kinase (ETHAK), EC 2.7.1.82
   ATP + Ethanolamine → ADP + Ethanolamine phosphate + H+  (cytoplasm)
   Genes: (1119.2) or (55500.1) or (1119.1) or (55224.1)

27. ethanolamine phosphate phosphatase (ETHP), EC 3.1.3.75
   Ethanolamine phosphate + H2O → Ethanolamine + Phosphate  (cytoplasm)
   Genes: 162466.1

28. phosphoethanolamine cytidyltransferase (PETHCT), EC 2.7.7.14
   CTP + Ethanolamine phosphate + H+ → CDPethanolamine + Diphosphate  (cytoplasm)
   Genes: 5833.1

29. ethanolamine phosphotransferase (CEPTE), EC 2.7.8.1
   CDPethanolamine + diacylglycerol (homo sapiens) → CMP + H+ + phosphatidylethanolamine (homo sapiens)  (cytoplasm)
   Genes: 10390.1

30. phospholipase A2 (PLA2_2)
   H2O + Phosphatidylcholine (homo sapiens) → R total 2 position + H+ + lysophosphatidylcholine (homo sapiens)  (cytoplasm)
   Genes: (8398.1) or (5320.1) or (8398.2)

31. lysophospholipase (LPASE)
   H2O + lysophosphatidylcholine (homo sapiens) → R total + sn-Glycero-3-phosphocholine + H+  (cytoplasm)
   Genes: (5321.1) or (1178.1) or (29124.1)

32. Glycerophosphodiester phosphodiesterase (Glycerophosphocholine) (GPDDA1), EC 3.1.4.2, 3.1.4.46
   sn-Glycero-3-phosphocholine + H2O → Choline + Glycerol 3-phosphate + H+  (cytoplasm)

33. choline phosphatase (PCHOLP_hs)
   H2O + Phosphatidylcholine (homo sapiens) → Choline + H+ + phosphatidic acid (homo sapiens)  (cytoplasm)
   Genes: 5338.1

34. Platelet-activating factor acetylhydrolase (PAFH)
   H2O + 1-alkyl 2-acteylglycerol 3-phosphocholine (homo sapiens) → Acetate + 1-alkyl 2-lysoglycerol 3-phosphocholine + H+  (cytoplasm)
   Genes: (5051.1) or (5049.1 and 5050.1) or (5049.1 and 5050.1 and 5048.1)

35. alkyl glycerol phosphocholine acetyl transferase (PAFS)
   Acetyl-CoA + 1-alkyl 2-lysoglycerol 3-phosphocholine → Coenzyme A + 1-alkyl 2-acteylglycerol 3-phosphocholine (homo sapiens)  (cytoplasm)